Organism: Homo sapiens

Steps:

Reaction 1: Cytosolic HIF1AN (FIH1) hydroxylates asparagine residues of Hypoxia-inducible Factor Alpha (HIF1A,HIF2A)
Equation: O2 + 2OG + HIF1A,HIF2A -> hydroxyAsn-HIF1A,HIF2A + SUCCA + CO2
Location: cytosol
Catalysed by: FIH1:AscH-:Fe2+ dimer, 2-oxoglutarate-dependent dioxygenase activity (EC 1.14.11)
HIF1AN (FIH, FIH-1) forms a homodimer that hydroxylates an asparagine residue on HIF1A and HIF2A (Hewitson et al. 2002, Lando et al. 2002, Metzen et al. 2003, Koivunen et al. 2004, Lancaster et al. 2004). The hydroxylation of the asparagine interferes with the interaction between HIF1A/HIF2A and p300, a histone acetylase, and therefore inhibits the ability of HIF1A/2A to activate transcription of target genes (Lando et al. 2002). Because molecular oxygen is a substrate of the reaction, hypoxia is a negative regulator of this reaction and thereby increases transcriptional activation of target genes by HIF1A/2A.
Where:
  2OG = 2-oxoglutarate(2-)
  HIF1A,HIF2A = any of EPAS1, HIF1A
  hydroxyAsn-HIF1A,HIF2A = any of HN-EPAS1, HN-HIF1A
  HN-EPAS1: with monohydroxylated asparagine at 847
  HN-HIF1A: with monohydroxylated asparagine at 803
  SUCCA = succinate(2-)
  FIH1:AscH-:Fe2+ dimer = complex of 2 FIH1:AscH-:Fe2+
  FIH1:AscH-:Fe2+ = complex of AscH-, HIF1AN, Fe2+
  AscH- = L-ascorbate
References, PMID: 12615973, 11823643, 12080085, 15239670, 14701857, 12042299
Follows, from another pathway: Expression of EPAS1 (HIF2A)

Genes (sub-pathways included) (62): ADRM1, AJUBA, ARNT, CA9, CITED2, CREBBP, CUL2, EGLN1, EGLN2, EGLN3, ELOB, ELOC, EP300, EPAS1, EPO, HIF1A, HIF1AN, HIF3A, HIGD1A, LIMD1, PSMA1, PSMA2, PSMA3, PSMA4, PSMA5, PSMA6, PSMA7, PSMB1, PSMB2, PSMB3, PSMB4, PSMB5, PSMB6, PSMB7, PSMC1, PSMC2, PSMC3, PSMC4, PSMC5, PSMC6, PSMD1, PSMD11, PSMD12, PSMD13, PSMD14, PSMD2, PSMD3, PSMD6, PSMD7, PSMD8, RBX1, RPS27A, SEM1, UBA52, UBB, UBC, UBE2D1, UBE2D2, UBE2D3, VEGFA, VHL, WTIP

Pathway: Cellular response to hypoxia
Reactome R-HSA-1234174; GO: cellular response to hypoxia (GO:0071456)

Parent pathway: Cellular responses to stress
Child pathways:
- Oxygen-dependent proline hydroxylation of Hypoxia-inducible Factor Alpha
- Regulation of gene expression by Hypoxia-inducible Factor

Oxygen plays a central role in the functioning of human cells: it is both essential for normal metabolism and toxic. Here we have annotated one aspect of cellular responses to oxygen, the role of hypoxia-inducible factor in regulating cellular transcriptional responses to changes in oxygen availability.
In the presence of oxygen members of the transcription factor family HIF-alpha, comprising HIF1A, HIF2A (EPAS1), and HIF3A, are hydroxylated on proline residues by PHD1 (EGLN2), PHD2 (EGLN1), and PHD3 (EGLN3) and on asparagine residues by HIF1AN (FIH) (reviewed in Pouyssegur et al. 2006, Semenza 2007, Kaelin and Ratcliffe 2008, Nizet and Johnson 2009, Brahimi-Horn and Pouyssegur 2009, Majmundar et al. 2010, Loenarz and Schofield 2011). Both types of reaction require molecular oxygen as a substrate and it is probable that at least some HIF-alpha molecules carry both hydroxylated asparagine and hydroxylated proline (Tian et al. 2011).
Hydroxylated asparagine interferes with the ability of HIF-alpha to interact with p300 and CBP while hydroxylated proline facilitates the interaction of HIF-alpha with the E3 ubiquitin ligase VHL, causing ubiquitination and proteolysis of HIF-alpha. Hypoxia inhibits both types of hydroxylation, resulting in the stabilization of HIF-alpha, which then enters the nucleus, binds HIF-beta, and recruits p300 and CBP to activate target genes such as EPO and VEGF.
References, PMID: 19704417, 15304631, 20728359, 16724055, 19339544, 18498744, 20965423, 17916722, 21335549